Relations of Homo sapiens PNMA6A in Comparative Toxicogenomics Database, through Pathway Commons

PNMA6A is affected by acrylamide [PMID 32763439]; aflatoxin B1 [PMID 30157460]; benzo[a]pyrene [PMID 22316170]; bisphenol A [PMID 27685785]; cyclosporin A [PMID 20106945]; lead(0) [PMID 28903495]; leflunomide [PMID 28988120]; methotrexate [PMID 24449571]; paracetamol [PMID 26690555]; quartz [PMID 27917503]; quercetin [PMID 21632981]; urethane [PMID 28818685]; valproic acid [PMID 29154799].